Relations of Homo sapiens FAM153A in Comparative Toxicogenomics Database, through Pathway Commons

FAM153A is affected by 4,4'-sulfonyldiphenol [PMID 33476716]; 4-nonylphenol [PMID 23626723]; 4-tert-octylphenol [PMID 23626723]; Licochalcone B [PMID 33647349]; MeIQx [PMID 20816883]; aflatoxin B1 [PMID 27153756, 30157460]; amiodarone [PMID 19774075]; atrazine [PMID 22378314]; benzo[a]pyrene [PMID 27901495]; bisphenol F [PMID 33476716]; cocaine [PMID 16710320]; heroin [PMID 16710320]; maleic acid [PMID 28392987]; progesterone [PMID 17404688]; silicon dioxide [PMID 25895662]; urethane [PMID 28818685]; valproic acid [PMID 29154799].